iY75_1357: Pentose Phosphate Pathway
Organism: Escherichia coli str. K-12 substr. W3110
12 reactions and 14 genes.

1. Glucose 6-phosphate dehydrogenase (G6PDH2r), EC 1.1.1.363, 1.1.1.49
   D-Glucose 6-phosphate + NADP+ <-> 6-phospho-D-glucono-1,5-lactone + H+ + NADPH  (cytosol)
   Genes: Y7U_RS09725

2. 6-phosphogluconolactonase (PGL), EC 3.1.1.31
   6-phospho-D-glucono-1,5-lactone + H2O -> 6-Phospho-D-gluconate + H+  (cytosol)
   Genes: Y7U_RS03990

3. 6-phosphogluconate dehydratase (EDD), EC 4.2.1.12
   6-Phospho-D-gluconate -> 2-Dehydro-3-deoxy-D-gluconate 6-phosphate + H2O  (cytosol)
   Genes: Y7U_RS09720

4. 2-dehydro-3-deoxy-phosphogluconate aldolase (EDA), EC 4.1.2.14, 4.1.2.55
   2-Dehydro-3-deoxy-D-gluconate 6-phosphate -> Glyceraldehyde 3-phosphate + Pyruvate  (cytosol)
   Genes: Y7U_RS09715

5. Transketolase (TKT2), EC 2.2.1.1
   D-Erythrose 4-phosphate + D-Xylulose 5-phosphate <-> D-Fructose 6-phosphate + Glyceraldehyde 3-phosphate  (cytosol)
   Genes: Y7U_RS12845

6. Transaldolase (TALA), EC 2.2.1.2
   Glyceraldehyde 3-phosphate + Sedoheptulose 7-phosphate <-> D-Erythrose 4-phosphate + D-Fructose 6-phosphate  (cytosol)
   Genes: Y7U_RS12840 or Y7U_RS00045

7. Sedoheptulose 1,7-bisphosphate D-glyceraldehyde-3-phosphate-lyase (FBA3), EC 4.1.2.13
   Sedoheptulose 1,7-bisphosphate <-> Dihydroxyacetone phosphate + D-Erythrose 4-phosphate  (cytosol)
   Genes: Y7U_RS15185

8. Transketolase (TKT1), EC 2.2.1.1
   Alpha-D-Ribose 5-phosphate + D-Xylulose 5-phosphate <-> Glyceraldehyde 3-phosphate + Sedoheptulose 7-phosphate  (cytosol)
   Genes: Y7U_RS12845

9. Phosphofructokinase (s7p) (PFK_3), EC 2.7.1.11
   ATP + Sedoheptulose 7-phosphate -> ADP + H+ + Sedoheptulose 1,7-bisphosphate  (cytosol)
   Genes: Y7U_RS17460

10. Phosphogluconate dehydrogenase (GND), EC 1.1.1.44, 1.1.1.351
   6-Phospho-D-gluconate + NADP+ -> CO2 + NADPH + D-Ribulose 5-phosphate  (cytosol)
   Genes: Y7U_RS10610

11. Ribose-5-phosphate isomerase (RPI), EC 5.3.1.6
   Alpha-D-Ribose 5-phosphate <-> D-Ribulose 5-phosphate  (cytosol)
   Genes: Y7U_RS15130 or Y7U_RS21275

12. Ribulose 5-phosphate 3-epimerase (RPE), EC 5.1.3.1
   D-Ribulose 5-phosphate <-> D-Xylulose 5-phosphate  (cytosol)
   Genes: Y7U_RS22370 or Y7U_RS20270